# DVU0309 regulon

Organism: Desulfovibrio salexigens DSM 2638
Source: RegPrecise 3
Regulator type: Transcription factor
Size: 2 genes in 2 operons
Method: comparative genomics reconstruction; positions are relative to the first gene's start codon

Regulated operons:
Operon COG4125
  Sites: CCTATCTTGTTTTAAGATTGT at -84 (score 5.2); CCAAACTGAATAAAAGATTGA at -52 (score 5)
  COG4125 (Desal_3365): membrane protein, putative
Operon Desal_3366
  Sites: TCAATCTTTTATTCAGTTTGG at -63 (score 5); ACAATCTTAAAACAAGATAGG at -31 (score 5.2)
  Desal_3366: transcriptional regulator, LysR family

Regulator family: LysR
Regulator locus tag: Desal_3366
Regulog: DVU0309 - Desulfovibrionales
